RHEA:11288: dihydrobenzophenanthridine oxidase

Enzyme classification: EC 1.5.3.12, dihydrobenzophenanthridine oxidase
Equation: dihydromacarpine + O2 + H(+) = macarpine + H2O2
Left side:
- dihydromacarpine: CHEBI:18029; formula C22H19NO6, charge 0; SMILES COc1cc2c(c3c1-c1cc(OC)c4cc5c(cc4c1N(C)C3)OCO5)OCO2
- O2 [dioxygen]: CHEBI:15379; formula O2, charge 0; SMILES O=O
- H(+) [hydron]: CHEBI:15378; formula H, charge 1; SMILES [H+]
Right side:
- macarpine: CHEBI:17101; formula C22H18NO6, charge 1; SMILES COc1cc2c3c(OC)cc4c(c3c[n+](C)c2c2cc3c(cc12)OCO3)OCO4
- H2O2 [hydrogen peroxide]: CHEBI:16240; formula H2O2, charge 0; SMILES OO
Reaction SMILES (left to right): CO/C1=C/C2=C(\C3=CC4=C(C=C31)OCO4)N(C)CC1=C2/C(OC)=C\C2=C1OCO2.O=O.[H+]>>COC1=CC2=C(OCO2)/C2=C\[N+](C)=C3\C4=CC5=C(C=C4/C(OC)=C/C3=C/12)OCO5.[H]OO[H]
Status: approved, chemically balanced.
Cross-references: MetaCyc RXN-8183; KEGG R04768

Literature: PMID:24241413, PMID:1444440
